C6 deamination of adenosine

Organism: Homo sapiens
Source: Reactome R-HSA-75102

Hydrolytic deamination of adenosine leads to inosine. Ammonia is presumed to be released during this reaction.
PMID: 9111310, 7565688

Part of: mRNA Editing: A to I Conversion

Steps (the source gives no order):

Step 1. Deamination at C6 position of adenosine in Editosome (ADAR1)
Reaction: Editosome (ADAR1) complex + H2O -> A to I edited RNA:Editosome (ADAR1) complex + NH3
Takes place in: nucleoplasm
Enzyme or catalyst: ADAR1 homodimer, double-stranded RNA adenosine deaminase activity (EC 3.5.4.37)
At the beginning of this reaction, 1 molecule of 'Editosome (ADAR1) complex', and 1 molecule of 'H2O' are present. At the end of this reaction, 1 molecule of 'A to I edited RNA:Editosome (ADAR1) complex', and 1 molecule of 'NH3' are present.
This reaction takes place in the 'nucleus' and is mediated by the 'double-stranded RNA adenosine deaminase activity' of 'ADAR1 homodimer ' (Zheng et al.2017).
Where:
  Editosome (ADAR1) complex = complex of dsRNA duplex, ADAR1 homodimer
  ADAR1 homodimer = complex of 2 ADAR
  A to I edited RNA:Editosome (ADAR1) complex = complex of ADAR1 homodimer, A to I edited RNA
PMID: 28132026
Follows, from another pathway: Binding of ADAR1 homodimer to dsRNA duplex (in Formation of editosomes by ADAR proteins)

Step 2. Deamination at C6 position of adenosine in Editosome (ADAR2)
Reaction: Editosome (ADAR2) complex + H2O -> A to I edited RNA:Editosome (ADAR2) complex + NH3
Takes place in: nucleoplasm
Enzyme or catalyst: ADAR2 homodimer, double-stranded RNA adenosine deaminase activity (EC 3.5.4.37)
At the beginning of this reaction, 1 molecule of 'H2O', and 1 molecule of 'Editosome (ADAR2) complex' are present. At the end of this reaction, 1 molecule of 'NH3', and 1 molecule of 'A to I edited RNA:Editosome (ADAR2) complex' are present.
This reaction takes place in the 'nucleus' and is mediated by the 'double-stranded RNA adenosine deaminase activity' of 'ADAR2 homodimer' (Zheng et al.2017).
Where:
  Editosome (ADAR2) complex = complex of dsRNA duplex, ADAR2 homodimer
  ADAR2 homodimer = complex of 2 ADARB1
  A to I edited RNA:Editosome (ADAR2) complex = complex of A to I edited RNA, ADAR2 homodimer
PMID: 28132026
Follows, from another pathway: Binding of ADAR2 homodimer to dsRNA duplex (in Formation of editosomes by ADAR proteins)

Members (2): ADAR, ADARB1